Organisms with evidence: Escherichia coli str. K-12 substr. MG1655, Thermotoga maritima, Arabidopsis thaliana, Saccharomyces cerevisiae, Homo sapiens
Source: MetaCyc
The source copy stores no step order; order and directions below are inferred from shared metabolites.

Reaction steps:
1. glycerol [out] <=> glycerol
   enzyme: diffusion of glycerol, gene not recorded
2. glycerol + ATP <=> H+ + sn-glycerol 3-phosphate + ADP (EC 2.7.1.30)
   enzyme: glycerol kinase, gene not recorded
   enzyme: glycerol kinase [Escherichia coli], encoded by glpK (b3926); cofactors: Mg2+; activated by ATP; inhibited by sn-glycerol 3-phosphate (competitive), adenylyl-imidodiphosphate, β-D-fructose 1,6-bisphosphate (noncompetitive), Crr (uncompetitive), 5'-[p-(fluorosulphonyl)benzoyl]adenosine, ADP (competitive), adenylyl-imidodiphosphate (competitive); located in cytosol
   enzyme: glycerol kinase [Thermotoga maritima], encoded by glpK1, glpK2
   enzyme: glycerol kinase [Arabidopsis thaliana], encoded by At1g80460; located in cytosol
3. a glycerophosphodiester + H2O => an alcohol + sn-glycerol 3-phosphate + H+ (EC 3.1.4.46)
   enzyme: glycerophosphodiester phosphodiesterase [Escherichia coli], encoded by ugpQ (b3449); cofactors: Mg2+; located in cytosol
   enzyme: phosphatidylglycerol phospholipase C [Saccharomyces cerevisiae], encoded by PGC1 (YPL206C)
   enzyme: glycerophosphoryl diester phosphodiesterase [Escherichia coli], encoded by glpQ (b2239); cofactors: Ca2+; located in periplasm (sensu Gram-negative Bacteria)
   enzyme: glycerophosphodiesterase [Saccharomyces cerevisiae], encoded by GDE1 (YPL110C)
   enzyme: glycerophosphodiester phosphodiesterase [Homo sapiens], encoded by GDE1 (Q9NZC3); located in cytoplasm, plasma membrane (sensu Animalia)
4. an electron-transfer quinone [out] + sn-glycerol 3-phosphate => an electron-transfer quinol [out] + glycerone phosphate (EC 1.1.5.3)
   enzyme: glycerol-3-phosphate dehydrogenase [Homo sapiens], encoded by GPD2 (P43304); cofactors: FAD; activated by Ca2+ (allosteric)
   enzyme: glycerol-3-phosphate dehydrogenase [Arabidopsis thaliana], encoded by AT3g10370 (At3g10370)
   follows step 2

Genes (10): glpK, glpK1, glpK2, At1g80460, ugpQ, PGC1, glpQ, GDE1, GPD2, AT3g10370

Pathway name: glycerol and glycerophosphodiester degradation

Identifier: PWY0-381
Pathway class: Glycerol Degradation
Sub-pathways: glycerol degradation I; glycerophosphodiester degradation
Linked pathways: glycerol -> glycerol [out] <=> glycerol; sn-glycerol 3-phosphate -> TRANS-ENZRXN-22; glycerone phosphate -> glycolysis I (from glucose 6-phosphate)
Expected taxonomic range: Bacteria
Key reactions: glycerol kinase
